Pathway: UDP-N-acetyl-alpha-D-glucosamine biosynthesis
Organism: Lactobacillus delbrueckii subsp. bulgaricus (strain ATCC 11842 / DSM 20081 / BCRC 10696 / JCM 1002 / NBRC 13953 / NCIMB 11778 / NCTC 12712 / WDCM 00102 / Lb 14)

Class: Nucleotide-sugar biosynthesis

Sub-pathway: N-acetyl-alpha-D-glucosamine 1-phosphate from alpha-D-glucosamine 6-phosphate (route II)
Step 2 of 2: Bifunctional protein GlmU, gene glmU (Ldb0348), UniProt Q1GBQ8, EC 2.7.7.23, 2.3.1.157
  alpha-D-glucosamine 1-phosphate + acetyl-CoA = N-acetyl-alpha-D-glucosamine 1-phosphate + CoA + H(+) [RHEA:13725]
  N-acetyl-alpha-D-glucosamine 1-phosphate + UTP + H(+) = UDP-N-acetyl-alpha-D-glucosamine + diphosphate [RHEA:13509]
  Cofactors: Mg(2+)
  Location: Cytoplasm
  Function: Catalyzes the last two sequential reactions in the de novo biosynthetic pathway for UDP-N-acetylglucosamine (UDP-GlcNAc). The C-terminal domain catalyzes the transfer of acetyl group from acetyl coenzyme A to glucosamine-1-phosphate (GlcN-1-P) to produce N-acetylglucosamine-1-phosphate (GlcNAc-1-P), which is converted into UDP-GlcNAc by the transfer of uridine 5-monophosphate (from uridine 5-triphosphate), a reaction catalyzed by the N-terminal domain.
  Evidence for the pathway: by sequence model

Sub-pathway: UDP-N-acetyl-alpha-D-glucosamine from N-acetyl-alpha-D-glucosamine 1-phosphate
Step 1 of 1: Bifunctional protein GlmU, gene glmU (Ldb0348), UniProt Q1GBQ8, EC 2.7.7.23, 2.3.1.157
  alpha-D-glucosamine 1-phosphate + acetyl-CoA = N-acetyl-alpha-D-glucosamine 1-phosphate + CoA + H(+) [RHEA:13725]
  N-acetyl-alpha-D-glucosamine 1-phosphate + UTP + H(+) = UDP-N-acetyl-alpha-D-glucosamine + diphosphate [RHEA:13509]
  Cofactors: Mg(2+)
  Location: Cytoplasm
  Evidence for the pathway: by sequence model
